Activated Drp1 regulates p62-mediated autophagic flux and aggravates inflammation in cerebral ischemia-reperfusion via the ROS-RIP1/RIP3-exosome axis
Activated Drp1 regulates p62-mediated autophagic flux and aggravates inflammation in cerebral ischemia-reperfusion via the ROS-RIP1/RIP3-exosome axis. Xue Zeng, et al. Mil Med Res. 2022;9:25. PMC9137164, F6

Scheme of activated Drp1 regulating p62-mediated autophagic flux and aggravating inflammation in CIRI. Drp1 activation following CIRI accelerates the p62-mediated formation of autophagosomes while inhibiting the autophagosome to autolysosome transition by activating the RIP1/RIP3 pathway. Undegraded autophagosomes are secreted extracellularly in the form of exosomes, causing an inflammatory response that further damages mitochondria, results in massive ROS generation, and blockage of autophagosomal degradation. CIRI cerebral ischemia–reperfusion injury, ROS reactive oxygen species
